MNXR185324: reaction in the MetaNetX namespace

Reaction: N(1)-(3,4-dihydroxybenzoyl)-N(8)-citryl-spermidine (MNXM12409) + Holo-Aryl-Carrier-Proteins (MNXM527167) = O-[S-(3,4-dihydroxybenzoyl)pantetheine-4'-phosphoryl]serine residue (MNXM6851) + N(8)-citryl-spermidine (MNXM8916)
Mass and charge balanced.
Compounds:
- N(1)-(3,4-dihydroxybenzoyl)-N(8)-citryl-spermidine (MNXM12409; chebi:149593), C20H28N3O9, charge -1, SMILES O=C([O-])CC(O)(CC(=O)NCCCC[NH2+]CCCNC(=O)C1=CC=C(O)C(O)=C1)C(=O)[O-]
- Holo-Aryl-Carrier-Proteins (MNXM527167; seedM:cpd27256), C14H26N3O8PS*2, charge 0, SMILES [*][NH2+][C@@H](COP(=O)([O-])OCC(C)(C)[C@@H](O)C(=O)NCCC(=O)NCCS)C([*])=O
- O-[S-(3,4-dihydroxybenzoyl)pantetheine-4'-phosphoryl]serine residue (MNXM6851; chebi:144963), C21H29N3O11PS*2, charge -1, SMILES [*]N[C@@H](COP(=O)([O-])OCC(C)(C)[C@@H](O)C(=O)NCCC(=O)NCCSC(=O)C1=CC=C(O)C(O)=C1)C([*])=O
- N(8)-citryl-spermidine (MNXM8916; chebi:149586), C13H25N3O6, charge 0, SMILES [NH3+]CCC[NH2+]CCCCNC(=O)CC(O)(CC(=O)[O-])C(=O)[O-]

The same reaction in each source database:
- ModelSEED rxn43713: 34-DHB-AsbD-Proteins + N-citryl-spermidine = H+ + 3,4-dihydroxybenzoate-spermidine-citrate + Holo-Aryl-Carrier-Proteins
